Formation of the dystrophin-glycoprotein complex (DGC)

Organism: Homo sapiens
Source: Reactome R-HSA-9913351

The dystrophin-glycoprotein complex (DGC, also known as DAPC, dystrophin associated protein complex) is a large, multimeric complex of proteins and glycoproteins localized near the plasma membrane that connects the intracellular cell cytoskeleton with the extracellular matrix and laminins (reviewed in Bhat et al, 2018). In muscle cells, the DGC plays roles in stabilizing the sarcolemma and transducing mechanical stimuli (reviewed in Wilson et al, 2022), but DGC complexes are found in several other cell types and tissues and play more general roles in membrane stability, signal transduction and organization of ion channels and GABA channels (reviewed in Waite et al, 2012; Gawor and Prózyński, 2018; Bhat et al, 2018). While mutations in some components of the DGC are reported to make muscle fibers more susceptible to damage and lead to various types of muscle disorder such as Duchenne muscular dystrophy, Becker muscular dystrophy, limb-girdle muscular dystrophies and cardiomyophathies (Straub and Campbell, 1997; Cohn and Campbell, 2000), DGC components have also been associated with disorders in non-muscle tissue (Gumerson and Michele, 2011).
The core of the DGC is made up of DAG1 (dystroglycan), DMD (dystrophin) and Utrophin. DAG1 is present as a non-covalently associated alpha and beta chain following cleavage at serine 654. Extracellular alpha-DAG1 (30-653) contacts the extracellular matrix by virtue of interactions between the O-linked glycosyl groups and laminins, while the transmembrane beta-DAG1(684-895) interacts with the cytosolic dystrophin protein DMD.
The DGC also consists of a transmembrane sarcoglycan complex consisting of four sarcoglycan (SGC) proteins and SSPN (sarcospan). On the intracelluar side, DMD and beta-DAG1 recruit membrane-associated cytosolic proteins including members of the dystrobrevin (DTN) and syntrophin (SNT) families (reviewed in Bhat et al, 2018).
References, PMID: 28464259, 29068540, 22626542, 22007139, 9146999, 36168044, 11003781

Part of: Non-integrin membrane-ECM interactions

Steps in order:

(1) SGCB binds SGCD
SGCD + SGCB → SGCB:SGCD
Takes place in: endoplasmic reticulum membrane
Sarcoglycan beta (SGCB) and sarcoglycan delta (SGCD) bind in the endoplasmic reticulum to initiate formation of the sarcoglycan complex component of the dystrophin-glycoprotein complex (DGC) (Noguchi et al, 2000, Shi et al, 2004; Chan et al, 1998; Vainzof et al, 1996; reviewed in Taracki and Berger, 2016).
Where:
  SGCB:SGCD = complex of SGCD, SGCB
References, PMID: 8968750, 26709803, 14981741, 9864373, 10651799
Followed by: step 2

(2) SGCG,SGCZ and SGCA, SGCE bind SGCB:SGCD
SGCB:SGCD + SGCG, SGCZ + SGCA, SGCE → sarcoglycan complex
Takes place in: endoplasmic reticulum membrane
After formation of the beta-delta core, gamma-sarcoglycan (SGCG) is recruited through interaction with SGCD. Following this, the more loosely associated alpha subunit SGCA is recruited (Shi et al, 2004; reviewed in Tarakci and Berger, 2016; Bhat et al, 2018).
In smooth muscle tissue, SGCD and SGCA are replaced by SGCZ and SGCE, respectively (Wheeler et al, 2002; Ettinger et al, 1997; reviewed in Bhat et al, 2018).
Where:
  SGCG, SGCZ = any of SGCG, SGCZ
  SGCA, SGCE = any of SGCA, SGCE
  sarcoglycan complex = complex of SGCB:SGCD, SGCG, SGCZ, SGCA, SGCE
References, PMID: 26709803, 28464259, 14981741, 12189167, 9405466
Followed by: step 3

(3) Sarcoglycan complex (SGC) translocates to the Golgi membrane
sarcoglycan complex [endoplasmic reticulum membrane] → sarcoglycan complex [Golgi membrane]
After binding together in the ER, the tetrameric sarcoglycan complex translocates to the Golgi, where it interacts with the forming dystroglycan complex (reviewed in Tarakci and Bergman, 2016).
References, PMID: 26709803
Followed by: step 6

(4) Autoproteolysis of DAG1 to alpha and beta chains
DAG1 [endoplasmic reticulum membrane] → DAG1(654-895) [endoplasmic reticulum membrane] + DAG1(30-653) [endoplasmic reticulum lumen]
Enzyme or catalyst: DAG1 [endoplasmic reticulum membrane], serine-type endopeptidase activity (EC 3.4.21.-)
Dystroglycan is a trans-membrane complex of two subunits, beta–dystroglycan and alpha- dystroglycan, that form the core component of the dystrophin-glycoprotein complex (DGC). While extracellular alpha-dystroglycan binds to alpha-laminin in the extracellular matrix, beta-dystroglycan is the trans-membrane component that binds to alpha-dystroglycan and to the C-terminal domain of dystrophin within DGC (Ibraghimov et al, 1993). The Dystroglycan (DAG1) gene encodes for a single mRNA, translated into a 97 kDa pre-protein which undergoes O- and N-glycosylation, and is autocatalytically cleaved at serine residue 654 to generate alpha- and beta- dystroglycan subunits (Holt et al, 2000; Herzog et al, 2004; Akhavan et al, 2008; reviewed in Bhat et al, 2018). Alpha DAG1(30 653) is heavily O-glycosylated during passage through the secretory system and interactions with laminins in the extracellular matrix are mediated by its glycosyl groups (reviewed in Bhat et al, 2018; Praissman et al, 2014). Beta-DAG1(654 895) spans the plasma membrane and binds and recruits dystrophin, encoded by the DMD gene, which in turn nucleates interactions with numerous cytosolic membrane associated proteins and also binds to the actin cytoskeleton (reviewed in Bhat et al, 2018, Gawor and Prószyński, 2018).
References, PMID: 10683445, 17905726, 28464259, 24786756, 29068540, 8268918, 15175026
Followed by: step 5
Leads on, in another pathway, to: POMT1:POMT2 transfers Man from Dol-P-Man to DAG1(30-653) (in DAG1 core M1 glycosylations)

(5) DAG1(30-653) and DAG1(654-895) translocate to the Golgi
DAG1(654-895) [endoplasmic reticulum membrane] + DAG1(30-653) [endoplasmic reticulum lumen] → Core M1,2,3-DAG1 [Golgi lumen] + DAG1(654-895) [Golgi membrane]
Autolytic cleavage of DAG1 pre-protein yields alpha- and beta-DAG1 which remain non-covalently associated. Alpha-DAG1 is extensively N- and O-glycosylated in the ER and the Golgi, modifications that are required for its binding to laminin in the extracellular matrix Beta-DAG1 is also N-glysocsylated and remains assoicated with alpha-DAG1 at its cysteine-rich domain. In the Golgi, DAG1 alpha and beta-chains associate with other transmembrane components of the dystrophin-glycoprotein complex (DGC) such as the sarcoglycans and sarcospanin (Herzog et al, 2004; Akhavan et al, 2008; Oppizzi et al, 2008; Bozzi et al, 2009; reviewed in Bhat et al, 2018; Gawor and Prószyński, 2018).
Where:
  Core M1,2,3-DAG1: with O-mannosyl-L-threonine at 423, O-mannosyl-L-threonine at 481, O-mannosyl-L-threonine at 367
References, PMID: 17905726, 18764929, 28464259, 29068540, 19946898, 15175026
Followed by: step 6

(6) DAG1(30-653), DAG1(654-895) and SSPN bind SGC
Core M1,2,3-DAG1 [Golgi lumen] + sarcoglycan complex [Golgi membrane] + DAG1(654-895) [Golgi membrane] + SSPN [Golgi membrane] → SGC:DAG1:SSPN complex [Golgi membrane]
In the Golgi, the SGC interacts with alpha- and beta-dystroglycan (DAG1(30-653) and DAG1(654-895)) (Noguchi et al, 2000; reviewed in Tarakci and Bergman, 2016). DAG1 is autocatalytically proteolyzed during transit through the ER, yielding the alpha and beta fragments, but these remain associated through a non-covalent interaction of the C-terminal region of the alpha subunit with the N-terminal region of the beta subunit (Holt et al, 2000; Sciandra et al, 2001; Herzog et al, 2004; Akhavan et al, 2008). Alpha-DAG1 is additionally heavily glycosylated during transit through the secretory system (reviewed in Praissman and Wells, 2014).
In addition to alpha- and beta-dystroglycan, SSPN (sarcospan) is also recruited to the assembling complex in the Golgi. SSPN has four transmembrane segments and a large extracellular loop and is believed to mediate the interaction between the SGC and DAG1 complex (Crosbie et al, 1999; Crosbie et al, 2000).
Where:
  SGC:DAG1:SSPN complex = complex of Core M1,2,3-DAG1, sarcoglycan complex, DAG1(654-895), SSPN
References, PMID: 26709803, 10942431, 11502221, 17905726, 24786756, 10189375, 10651799, 15175026
Followed by: step 7

(7) SGC:DAG1:SSPN complex translocates to plasma membrane
SGC:DAG1:SSPN complex [Golgi membrane] → SGC:DAG1:SSPN complex [plasma membrane]
After recruitment of the alpha- and beta-DAG1 components and SSPN, the nascent DGC translocates to the plasma membrane where it recruits cytosolic components such as dystrophin, dystrobrevins and syntrophins (Barresi et al, 1997; Hack et al, 2000; Araishi et al, 1999; Chen et al, 2006; Shi et al, 2004; reviewed in Tarakci and Bergman, 2016; Bhat et al, 2018)
References, PMID: 26709803, 9224527, 28464259, 14981741, 10862711, 10441321, 16524571
Followed by: step 8

(8) Recruitment of dystrophin, dystrobrevin and syntrophin proteins to the DGC
DTN:SNT complex [plasma membrane] + SGC:DAG1:SSPN complex [plasma membrane] + DMD, UTRN, (DRP2) [cytosol] → DGC [plasma membrane]
Once at the plasma membrane, the core cytosolic components of the assembling dystrophin-glycoprotein complex (DGC) are recruited. These include dystrophin (DMD) or related proteins utrophin (UTRN) or dystrophin-related protein 2 (DRP2), the dystrobrevin proteins (DTNA and/or DTNB) and member(s) of the syntrophin family (SNTA1, SNTB1, SNTB2, SNTG1 or SNTG2).
Dystrophin (DMD) is the largest known gene in the human genome at 2.4 million base pairs. It is widely expressed in brain, muscle, kidney lung and testis, and has multiple transcriptional isoforms (Lederfein et al, 1992; reviewed in Bhat et al, 2018). Dystrophin interacts with the cytosplasmic domain of transmembrane dystroglycan-beta (DAG1(654-895)), as well as with other components of the cytosolic DGC complex including the syntrophins SNTA1, SNTB1, SNTB2, SNTG1 and SNTG2, and dystrobrevins DTNA and DTNB (Chung and Campanelli, 1999; Huang et al, 2000; Jung et al, 1995; Ilsey et al, 2001; Ahn et al, 1995; Ahn et al, 1996; Sadoulet-Puccio et al, 1996; Sadoulet-Puccio et al, 1997; Suzuki et al, 1994). Utrophin (UTRN, "ubiquitous dystrophin") is a dystrophin homologue that is widely expressed, particularly during embryogenesis and gradually replaced by dystrophin at birth. UTRN is retained in some tissues and can partially compensate for deletion of DMD (reviewed in Bhat et al, 2018). Dystrophin-related protein 2 (DRP2) is another DMD-related protein that is found in some DGC complexes, notably in Schwann cells (Yamada et al, 1994; Yamada et al, 1996; Sherman et al, 2001).
The C-terminal region of dystrophin interacts with two families of cytosolic proteins, the dystrobrevins and the syntrophins. Two genes code for dystrobrevin proteins, DTNA (dystrobrevin alpha, primarily expressed in skeletal and cardiac muscle) and DTNB (dystrobrevin beta, primarily expressed in brain, kidney and pancreas). Based on studies in mouse, DTN proteins additionally bind members of the syntrophin family in a manner that is independent of their DMD-binding (Blake et al, 1999; Peters et al, 1997; Madhavan and Jarrett, 1995; Yoshida et al, 2000).
There are five syntrophin genes in the human genome, alpha, beta 1, beta 2, gamma 1 and gamma 2, encoded by SNTA1, SNTB1, SNTB2, SNTG1 and SNTG2 respectively. SNTA1 is highly expressed in heart and skeletal muscle, SNTB1 and SNTB2 are widely expressed in many tissues and SNTG1 and SNTG2 are predominantly expressed in brain, as well as in other tissue. The SNT proteins participate in the DGC complex as either monomers or dimers, and bind both to DTN proteins and directly to the C-terminal region of DMD (Peters et al, 1997; Madhavan and Jarrett, 1995; Loh et al, 2000). Syntrophin proteins additionally bind to numerous other proteins including kinases, sodium channels and nitric-oxide synthase, among others, and may work to help transmit mechanical stresses into signaling cascades (Gee et al, 1998; Hogan et al, 2001; Adams et al, 2001; Abdelmoity et al, 2000; Kobzik et al, 1994).
Where:
  DTN:SNT complex = complex of DTNA,B, SNTA1,B1,B2,G2
  DTNA,B = any of DTNA, DTNB
  SNTA1,B1,B2,G2 = any of SNTA1, SNTB1, SNTB2, SNTG2
  DMD, UTRN, (DRP2) = any of DMD, UTRN, DRP2
  DGC = complex of DTN:SNT complex, SGC:DAG1:SSPN complex, DMD, UTRN, (DRP2)
References, PMID: 9214383, 28464259, 8798547, 7592992, 9412493, 8125086, 8845841, 8627307, 11430802, 11571312, 7547961, 10767327, 10893187, 11495720, 7527495, 10932245, 10545507, 7925941, 1556129, 1319059, 8576247, 9356463, 10662592, 11352924, 7844150
Followed by: step 9

(9) DGC complex binds laminins
Laminins [extracellular region] + DGC [plasma membrane] → DGC complex:laminins [plasma membrane]
DAG1 is present in the dystroglycan-associated glycoprotein complex (DGC) as non-covalently associated alpha and beta subunits following cleavage at Ser654. The extracellular alpha subunit binds to LAMA2 (laminin-2, also known as merosin) in the muscle basement membrane while the membrane-associated beta subunit binds dystrophin (DMD), which associates with the actin cytoskeleton (Ervasti & Campbell 1993, Yamada et al. 1994, Talts et al. 1999). Alpha-DAG1 also binds the carboxy-terminal G domains of laminin alpha-1 (LAMA1; Gee et al. 1993, Zhou et al. 2012) and alpha-5 (LAMA5; Yu & Talts 2003). G domains are relatively well conserved in all five alpha-laminin chains, so alpha-DAG1 is likely to bind all laminin heterotrimers. Gycosylation of the alpha-DAG1 subunit is critical for interactions with laminins (Yoshida-Moriguchi et al, 2010; Inamori et al, 2012).
Where:
  Laminins = any of Merosin, Laminin-1, Laminin-332, Laminin-3, Laminin-4, Laminin-6, Laminin-7, Laminin-8, Laminin-9, Laminin-511, Laminin-11, Laminin-12, Laminin-14, Laminin-522
  Merosin = complex of LAMC1, LAMB1, LAMA2
  Laminin-1 = complex of LAMC1, LAMB1, LAMA1
  Laminin-332 = complex of LAMC2, LAMB3, LAMA3
  Laminin-3 = complex of LAMC1, LAMB2, LAMA1
  Laminin-4 = complex of LAMC1, LAMB2, LAMA2
  Laminin-6 = complex of LAMC1, LAMA3, LAMB1
  Laminin-7 = complex of LAMC1, LAMA3, LAMB2
  Laminin-8 = complex of LAMC1, LAMB1, LAMA4
  Laminin-9 = complex of LAMC1, LAMB2, LAMA4
  Laminin-511 = complex of LAMC1, LAMA5, LAMB1
  Laminin-11 = complex of LAMC1, LAMA5, LAMB2
  Laminin-12 = complex of LAMC3, LAMB1, LAMA2
  Laminin-14 = complex of LAMC3, LAMB2, LAMA4
  Laminin-522 = complex of LAMC2, LAMA5, LAMB2
  DGC complex:laminins = complex of Laminins, DGC
References, PMID: 8349731, 12519075, 10022829, 8325873, 22159078, 22223806, 20044576, 7925941
Followed by: step 10

(10) DGC:laminin complex binds F-actin
F-actin (all) [cytosol] + DGC complex:laminins [plasma membrane] → DGC complex:laminins:F-actin [plasma membrane]
Based on studies performed largely in rabbit and cow, dystrophin (DMD) binds to actin through its N-terminal domain (Hemmings et al, 1992; Ervasti and Campbell, 1993; Koenig et al, 1988; Rybakova et al, 1996; Rybakova and Ervasti, 1997; Renley et al, 1998). A second actin-binding region is present in the middle of the dystrophin rod domain (Rybakova et al, 1996; Rybakova and Ervasti, 1997). By tethering both to the extracellular matrix and to the cytosolic actin cytoskeleton, the DGC complex contributes to the stability, integrity and signaling capacity of the membrane (reviewed in Tarakci and Berger, 2016). Note that for simplicity in this pathway the binding of DGC to laminins and actin are shown sequentially.
Where:
  DGC complex:laminins:F-actin = complex of F-actin (all), DGC complex:laminins
References, PMID: 8349731, 26709803, 1541634, 9829780, 19346169, 9353348, 3282674, 8909541
Followed by: step 11

(11) DGC complex binds AGRN and HSPG2
DGC complex:laminins:F-actin [plasma membrane] + AGRN, HSPG2 [extracellular region] → DGC complex:laminins:F-actin:AGRN,HSPG2 [plasma membrane]
Alpha-dystroglycan (DAG1(30-653)) binds G domain-like sequences in other extracellular matrix molecules such as AGRN (agrin) (Gee et al. 1993; Campanelli et al. 1994; Sugiyama et al. 1994; Yamada et al. 1996; Gesemann et al. 1996) and HSPG2 (perlecan) (Peng et al. 1998; Talts et al. 1999). AGRN is a heparin sulfate basal lamina glycoprotein with roles in the neuromuscular junction (Groffen et al, 1998). HSPG2 is a modular proteoglycan primarily located in the basement membrane of vascularized tissues. It is involved in several developmental processes, both during embryogenesis and in human diseases such as cancer and diabetes (Iozzo et al, 1994). Domain V of the core protein binds alpha-dystroglycan (Talts et al, 1999).
Dag1 knockout mice exhibit severe disruption of basement membranes and embryonic stem cells fail to deposit laminin, suggesting a role for DAG1 in laminin matrix formation (Henry & Campbell 1998). Conditional ablation of DAG1 expression in cultured mammary epithelial cells disrupted laminin-111-induced polarity and beta-casein production, and abolished laminin binding and assembly on the cell surface. Dystroglycan re-expression restored these deficiencies (Weir et al. 2006).
Where:
  AGRN, HSPG2 = any of AGRN(30-2068), HSPG2(22-4391)
  DGC complex:laminins:F-actin:AGRN,HSPG2 = complex of DGC complex:laminins:F-actin, AGRN, HSPG2
References, PMID: 7945186, 8325873, 10022829, 8627307, 8607994, 9652404, 9865703, 8043271, 9791728, 16968749, 8205616

Participating genes (30): AGRN, DAG1, DMD, DRP2, DTNA, DTNB, HSPG2, LAMA1, LAMA2, LAMA3, LAMA4, LAMA5, LAMB1, LAMB2, LAMB3, LAMC1, LAMC2, LAMC3, SGCA, SGCB, SGCD, SGCE, SGCG, SGCZ, SNTA1, SNTB1, SNTB2, SNTG2, SSPN, UTRN